Pathway figure: Caspase recruitment domain-containing sensors and adaptors in intestinal innate immunity
Paper: Caspase recruitment domain-containing sensors and adaptors in intestinal innate immunity. Petr Hruz, et al. Curr Opin Gastroenterol. ;22(2):95-101. PMC2695762, Figure 2
Text mining of the figure suggests these Homo sapiens genes: NOD2, CARD9, BCL10, MALT1, TLR1, TLR2, TLR8, TLR6, TLR5, TLR9, TLR4, TLR3, TLR7

Caption: After activation of membrane-bound microbial sensors such as Toll-like receptors (TLRs) and immunoreceptor tyrosine-based activation motif (ITAM)-containing non-TLRs, and the cytoplasmic sensor NOD2 (CARD15), signaling pathways converge on CARD9. Stimulation of dectin-1 with the fungus-derived ligand zymosan or of TREM-1 (unknown specific ligand) induces phosphorylation of specific tyrosine residues in the ITAMs, leading to downstream formation of a signaling complex of CARD9 with other adaptor proteins, particularly BCL10 and MALT1. TLRs can activate RIP2 (CARD3) and CARD9 in response to a broad range of microbial ligands, while NOD2 interacts with RIP2 and CARD9 via CARD–CARD interactions upon intracellular recognition of muramyl dipeptide. Formation of the signaling complex with CARD9, BCL-10 and MALT1 leads to activation of nuclear factor (NF)-κB and mitogen-activated protein kinases (MAPK), and subsequently secretion of proin-flammatory cytokines. TLRs can also activate NF-κB through a CARD9-independent pathway.
